Pathway figure: Mechanisms underlying experimental liver transplant tolerance
Paper: Transplant Tolerance Induction: Insights From the Liver. Helong Dai, et al. Front Immunol. 2020;11:1044. PMC7289953, Figure 1
Candidate Homo sapiens genes, from OCR of the figure and alias matching: CD86, CD80, TLR4, CD4, MSC

Caption: Mechanisms underlying experimental liver transplant tolerance. Hepatic immune and parenchymal cells interact with each other to generate a tolerogenic microenvironment. Liver dendritic cells (DC) express low levels of Toll-like receptor 4 (TLR4) and co-stimulatory molecules, but high levels of PDL1, weakly stimulate T cell responses, and promote regulatory CD4+ T cells (CD4 Treg) induction through TGF-β. Liver DC release high levels of IL-10, but low bioactive IL-12. Liver DC prevent T cell priming of orally-administered Ag through anergy or deletion of circulating T cells. Graft-infiltrating, cross-dressed DC over-express PDL1 and subvert anti-donor T cell proliferation to promote liver graft tolerance. The DNAX-activating protein of 12 kDa (DAP12) negatively regulates liver DC IL-12 production, but positively regulates liver DC IL-10 production and T cell allostimulatory capability. Kupffer cells can release IFN-γ-stimulated nitric oxide (NO) to inhibit T cell proliferation and produce IL-10 and TGF-β to promote tolerance. Liver sinusoidal endothelial cells (LSEC) present circulating exogenous antigens to T cells, resulting in Ag-specific T cell tolerance. LSEC and hepatic stellate cells (HSC) induce T cell apoptosis through PDL1/PD1 pathway interactions. The mechanism of hepatocyte-induced T cell death occurs through a type of apoptosis known as passive cell death (PCD). Exosomes derived from hepatocytes may also be critical to a tolerogenic phenotype. Mesenchymal stromal cells (MSC) suppress T cell proliferation and differentiation through cell-cell contact that is mediated by PDL1.
